AMP biosynthesis via salvage pathway in Triticum aestivum (Wheat)

Class: Purine metabolism

Sub-pathway: AMP from adenine
Step 1 of 1: Adenine phosphoribosyltransferase 1, gene APT1, UniProt Q43199, EC 2.4.2.7
  AMP + diphosphate = 5-phospho-alpha-D-ribose 1-diphosphate + adenine [RHEA:16609]
  Location: Cytoplasm
